Main cell signaling pathway involved in red cell homeostasis
Oxidation Impacts the Intracellular Signaling Machinery in Hematological Disorders. Elena Tibaldi, et al. Antioxidants (Basel). 2020 Apr;9(4):353. PMC7222375, F3

Schematic diagram of the main cell signaling pathway involved in red cell homeostasis. (a) Under steady state conditions, Lyn and Syk are inactive. Cellular stress such as physiologic oxidation related to aging or osmotic stress triggers Lyn–Syk sequential activation, resulting in increased tyrosine (Tyr) band 3 (B3) phosphorylation (PY). This modulates B3 interaction with neighboring proteins such as band 4.1, band 4.2, or adducin or ankyrin. These multiprotein complexes bridging the membrane to the cytoskeleton contribute to membrane mechanical instability. Red cells from patients with chorea-acanthocytosis (ChAc) loose the canonical Lyn–Syk signaling pathway targeting B3, resulting in membrane–cytoskeleton network instability. (b) Red cells from patients with either G6PD deficiency exposed to oxidation or β-thalassemia are characterized by severe oxidation. This results in membrane damage and abnormal activation of Syk independently from the canonical Syk–Lyn pathway. The damaged, over-Tyr phosphorylated B3 forms clusters, which favor erythroid vesicle release and the fast removal of the damaged red cells by splenic macrophages.

Text mining of the figure suggests these Homo sapiens genes: LYN, SYK, G6PD
